Reaction: Periplasmic lipopolysaccharide group O:6 14 with a very long O antigen polysaccharide (MNXM1092196) + undecaprenyl diphosphate (MNXM1364680) = Periplasmic O antigen group O:6 14 polysaccharide with a very long chain length (100 repeat units) (MNXM1092404) + Core oligosaccharide lipid A (MNXM47647)
Not balanced or not checked.
Compounds:
- Periplasmic lipopolysaccharide group O:6 14 with a very long O antigen polysaccharide (MNXM1092196; biggM:LPS6_14_VL)
- undecaprenyl diphosphate (MNXM1364680; chebi:53042), C55H92O7P2, charge 0, SMILES CC(C)=CCCC(C)=CCCC(C)=CCCC(C)=CCCC(C)=CCCC(C)=CCCC(C)=CCCC(C)=CCCC(C)=CCCC(C)=CCCC(C)=CCOP(=O)(O)OP(=O)(O)O
- Periplasmic O antigen group O:6 14 polysaccharide with a very long chain length (100 repeat units) (MNXM1092404; biggM:OA6_14_VL)
- Core oligosaccharide lipid A (MNXM47647; biggM:colipa), C176H307N2O100P4, charge -7, SMILES CCCCCCCCCCCCCC(=O)OC(CCCCCCCCCCC)CC(=O)OC1C(NC(=O)CC(CCCCCCCCCCC)OC(=O)CCCCCCCCCCC)C(OCC2OC(OP(=O)([O-])O)C(NC(=O)CC(O)CCCCCCCCCCC)C(OC(=O)CC(O)CCCCCCCCCCC)C2O)OC(COC2(C(=O)[O-])CC(OC3(C(=O)[O-])CC(OC4(C(=O)[O-])CC(O)C(O)C(C(O)CO)O4)C(OC4OC(C)C(O)C(O)C4O)C(C(O)CO)O3)C(OC3OC(C(O)CO)C(OP(=O)([O-])O)C(OC4OC(C(O)COC5OC(C(O)CO)C(O)C(O)C5O)C(OP(=O)([O-])O)C(OC5OC(COC6OC(CO)C(O)C(O)C6O)C(O)C(OC6OC(CO)C(O)C(O)C6OC6OC(COC7OC(C(O)CO)C(O)C(O)C7O)C(O)C(O)C6O)C5O)C4O)C3O)C(C(O)CO)O2)C1OP(=O)([O-])O

The same reaction in each source database:
- BiGG: H+ + Undecaprenyl diphosphate + Periplasmic lipopolysaccharide group O:6 14 with a very long O antigen polysaccharide = Core oligosaccharide lipid A + Periplasmic O antigen group O:6 14 polysaccharide with a very long chain length (100 repeat units)

Names: Very long O-antigen consisting of 100 repeat units group O:6 14 to lipopolysaccharide ligase

Source identifiers: BiGG OA6_14LVL
MetaNetX MNXR160102
